Pathway figure: Schematic diagram to illustrate the interactions of lncRNA TUG1/miR-145-5p/NFKB pathway
Paper: The Influenza A Virus H3N2 Triggers the Hypersusceptibility of Airway Inflammatory Response via Activating the lncRNA TUG1/miR-145-5p/NF-κB Pathway in COPD. You-Hui Tu, et al. Front Pharmacol. 2021;12:604590. PMC8029562, FIGURE 6
Candidate Homo sapiens genes, from OCR of the figure and alias matching: IL1B, TNF

Caption: Schematic diagram to illustrate the interactions of lncRNA TUG1/miR-145-5p/NF-κB pathway.
